MNXR130834: papain

Reaction: QP-3-nitrotyrosine-D (MNXM162991) + 2-Aminobenzoyl-VQ (MNXM165857) = 2-Aminobenzoyl-VQQP-3-nitrotyrosine-D (MNXM165858) + H2O (WATER)
Not balanced or not checked.
EC numbers: 3.4.22; 3.4.22.2 (papain)

The same reaction in each source database:
- SABIO-RK 11833: H2O + 2-Aminobenzoyl-VQQP-3-nitrotyrosine-D = QP-3-nitrotyrosine-D + 2-Aminobenzoyl-VQ
